# ADD2
Organism: Homo sapiens
Identifier: P35612
Protein name: Beta-adducin

Regulation collected from pathway and interaction resources:
FYN (Tyrosine-protein kinase Fyn) acts on ADD2 [HPRD, PhosphoPoint, PhosphoSite, REACH, RLIMS-P, SPIKE, Sparser, iPTMnet; PMID 11526103, 16765915, 18634768, 19838659, 29723216, 16713569]
PRKCZ (Protein kinase C zeta type) inhibits ADD2 [BEL-Large-Corpus, HPRD, PhosphoNetworks, PhosphoSite, SIGNOR, iPTMnet, phosphoELM; PMID 16116087, 8810272, 9679146, 15611095, 26639316, 15212693]
PRKACA (cAMP-dependent protein kinase catalytic subunit alpha) inhibits ADD2 [HPRD, HPRD-phos, PhosphoPoint, PhosphoSite, SIGNOR, iPTMnet, phosphoELM; PMID 18452278, 19664994, 8810272, 9679146, 16116087]
PRKCD (Protein kinase C delta type) acts on ADD2 [HPRD, HPRD-phos, PhosphoPoint, PhosphoSite, SIGNOR, iPTMnet, phosphoELM; PMID 18452278, 19664994, 8810272, 9679146, 16116087]
PRKCA (Protein kinase C alpha type) inhibits ADD2 [HPRD, PhosphoNetworks, PhosphoSite, SIGNOR, iPTMnet, phosphoELM; PMID 16116087, 8810272, 9679146]
GSK3B (Glycogen synthase kinase-3 beta) acts on ADD2 [HPRD, NetworKIN, PhosphoSite, iPTMnet; PMID 17570479]
PRKCB (Protein kinase C beta type) acts on ADD2 [HPRD, NetworKIN, PhosphoSite, phosphoELM; PMID 17570479]
PTPRZ1 (Receptor-type tyrosine-protein phosphatase zeta) acts on ADD2 [DEPOD, HPRD, HPRD-phos; PMID 16105548]
Signalling regulators without a cited paper, each acts on ADD2: CDK5 [HPRD, PhosphoSite, iPTMnet]; CHEK1 [HPRD, PhosphoSite, iPTMnet, phosphoELM]; MAPK1 [PhosphoSite]; PRKCE, PRKCG [HPRD, PhosphoSite, phosphoELM]; PRKX, PRKY [PhosphoSite, phosphoELM]
E2F4 (Transcription factor E2F4) regulates transcription of ADD2 [HTRIdb; PMID 17531812]
Phosphorylation at Thr55 by PRKACA [PhosphoSite, phosphoELM]; PRKX [PhosphoSite, phosphoELM]; PRKY [PhosphoSite, phosphoELM]
Phosphorylation at Tyr489 by FYN [PhosphoSite, REACH, RLIMS-P, Sparser; PMID 16765915, 18634768, 19838659, 29723216]
Dephosphorylation at Tyr568 by PTPRZ1 [DEPOD, HPRD; PMID 16105548]
Phosphorylation at Ser592 by MAPK1 [PhosphoSite]
Phosphorylation at Ser596 by MAPK1 [PhosphoSite]
Phosphorylation at Ser600 by MAPK1 [PhosphoSite]
Phosphorylation at Ser604 by CDK5 [HPRD, PhosphoSite]
Phosphorylation at Ser613 by GSK3B [HPRD, PhosphoSite]
Phosphorylation at Ser617 by CDK5 [HPRD, PhosphoSite]
Phosphorylation at Ser693 by GSK3B [HPRD, PhosphoSite]
Phosphorylation at Ser701 by CDK5 [HPRD, PhosphoSite]
Phosphorylation at Ser703 by PRKCA [HPRD, KEA, PhosphoSite, phosphoELM; PMID 8810272]
Phosphorylation at Ser713 by PRKCD [HPRD, KEA, PhosphoSite, SIGNOR, phosphoELM; PMID 18452278, 19664994, 8810272, 9679146, 16116087]; PRKACA [HPRD, KEA, PhosphoSite, SIGNOR, phosphoELM; PMID 18452278, 19664994, 8810272, 9679146, 16116087]; PRKCZ [BEL-Large-Corpus, HPRD, KEA, PhosphoNetworks, PhosphoSite, SIGNOR, phosphoELM; PMID 16116087, 8810272, 9679146, 15212693]; PRKCA [HPRD, KEA, PhosphoNetworks, PhosphoSite, SIGNOR, phosphoELM; PMID 16116087, 8810272, 9679146]; CHEK1 [HPRD, PhosphoSite, phosphoELM]; PRKCB [HPRD, PhosphoSite, phosphoELM]; PRKCG [HPRD, PhosphoSite, phosphoELM]; PRKCE [HPRD, PhosphoSite, phosphoELM]
Phosphorylation at Ser726 by PRKCD [HPRD, KEA, PhosphoSite, SIGNOR, phosphoELM; PMID 8810272, 9679146]; PRKACA [HPRD, KEA, PhosphoSite, SIGNOR, phosphoELM; PMID 8810272, 9679146]; PRKCA [HPRD, PhosphoSite, phosphoELM]; PRKCB [HPRD, PhosphoSite, phosphoELM]; PRKCG [HPRD, PhosphoSite, phosphoELM]; PRKCE [HPRD, PhosphoSite, phosphoELM]

Intercellular roles and location: intracellular, plasma membrane
NetPath pathways: Thymic stromal lymphopoietin (TSLP)